Soil Pollutants
Mus musculus, Comparative Toxicogenomics Database, MeSH D012989

Soil Pollutants results in increased secretion of protein:
- Alpl, Got1, Gpt (PMID 39475066)

Soil Pollutants affects the secretion of protein:
- Fshb, Lhb (PMID 39475066)

Soil Pollutants results in decreased activity of protein:
- Cat (PMID 39475066)

Soil Pollutants results in increased activity of protein:
- Esr1 (PMID 28013213)

Soil Pollutants results in increased activity of protein polymorphism:
- Esr2 (PMID 28013213)

Effects on cell and tissue processes:
- Soil Pollutants results in increased negative regulation of catalase activity, in Liver (PMID 39475066)
- Soil Pollutants results in increased negative regulation of superoxide dismutase activity, in Liver (PMID 39475066)
- Soil Pollutants results in decreased spermatogenesis, in Testis, Spermatozoa (PMID 39475066)
